keto-D-fructose (Homo sapiens): relations recorded in HumanCyc
These relations were computed from reaction records, so a cited paper may support only one of the underlying steps.

keto-D-fructose is used to produce Glucoselysine.
keto-D-fructose reacts with L-lysinium(1+).